pyrimido(1,2-a)purin-10(3H)-one
Homo sapiens, Comparative Toxicogenomics Database, MeSH C107643

Effects on cell and tissue processes:
- 2,2',4,4'-tetrabromodiphenyl ether promotes the reaction [[[sodium arsenite results in increased abundance of Arsenic] which results in increased DNA modification] which results in increased abundance of pyrimido(1,2-a)purin-10(3H)-one], in Liver, Cell Line, Transformed (PMID 39922519)
- [2,2',4,4'-tetrabromodiphenyl ether results in increased DNA modification] which results in increased abundance of pyrimido(1,2-a)purin-10(3H)-one, in Liver, Cell Line, Transformed (PMID 39922519)
- [sodium arsenite results in increased abundance of Arsenic] promotes the reaction [[2,2',4,4'-tetrabromodiphenyl ether results in increased DNA modification] which results in increased abundance of pyrimido(1,2-a)purin-10(3H)-one], in Liver, Cell Line, Transformed (PMID 39922519)
- [[sodium arsenite results in increased abundance of Arsenic] which results in increased DNA modification] which results in increased abundance of pyrimido(1,2-a)purin-10(3H)-one, in Liver, Cell Line, Transformed (PMID 39922519)
